Reaction: 4-Carboxy-4-hydroxy-2-oxoadipate <-> H2O + (E)-4-Oxobut-1-ene-1,2,4-tricarboxylate (SABIO-RK)